Nucleotides in an organism that the file does not name
Subsystem of OptFlux repository model iLB1027, a genome-scale metabolic model of an organism that the file does not name. It holds 1 reaction and 1 gene.
The model file names no subsystems; reactions are grouped by the subsystem or pathway that their identifiers have in BiGG, VMH, KEGG or MetaCyc, so a group may be only a fragment of its pathway.

1. IDP-apyrase, EC 3.6.1.5, 3.6.1.6, 3.6.1.64
   IDP + H2O => H+ + Phosphate + IMP  (cytoplasm)
   Genes: G_304114